UDP-N-acetyl-alpha-D-glucosamine biosynthesis in Lactobacillus gasseri (strain ATCC 33323 / DSM 20243 / BCRC 14619 / CIP 102991 / JCM 1131 / KCTC 3163 / NCIMB 11718 / NCTC 13722 / AM63)

Class: Nucleotide-sugar biosynthesis

Sub-pathway: N-acetyl-alpha-D-glucosamine 1-phosphate from alpha-D-glucosamine 6-phosphate (route II)
Step 2 of 2: Bifunctional protein GlmU, gene glmU (LGAS_0211), UniProt Q046K2, EC 2.7.7.23, 2.3.1.157
  alpha-D-glucosamine 1-phosphate + acetyl-CoA = N-acetyl-alpha-D-glucosamine 1-phosphate + CoA + H(+) [RHEA:13725]
  N-acetyl-alpha-D-glucosamine 1-phosphate + UTP + H(+) = UDP-N-acetyl-alpha-D-glucosamine + diphosphate [RHEA:13509]
  Cofactors: Mg(2+)
  Location: Cytoplasm
  Evidence for the pathway: by sequence model

Sub-pathway: UDP-N-acetyl-alpha-D-glucosamine from N-acetyl-alpha-D-glucosamine 1-phosphate
Step 1 of 1: Bifunctional protein GlmU, gene glmU (LGAS_0211), UniProt Q046K2, EC 2.7.7.23, 2.3.1.157
  alpha-D-glucosamine 1-phosphate + acetyl-CoA = N-acetyl-alpha-D-glucosamine 1-phosphate + CoA + H(+) [RHEA:13725]
  N-acetyl-alpha-D-glucosamine 1-phosphate + UTP + H(+) = UDP-N-acetyl-alpha-D-glucosamine + diphosphate [RHEA:13509]
  Cofactors: Mg(2+)
  Location: Cytoplasm
  Function: Catalyzes the last two sequential reactions in the de novo biosynthetic pathway for UDP-N-acetylglucosamine (UDP-GlcNAc). The C-terminal domain catalyzes the transfer of acetyl group from acetyl coenzyme A to glucosamine-1-phosphate (GlcN-1-P) to produce N-acetylglucosamine-1-phosphate (GlcNAc-1-P), which is converted into UDP-GlcNAc by the transfer of uridine 5-monophosphate (from uridine 5-triphosphate), a reaction catalyzed by the N-terminal domain.
  Evidence for the pathway: by sequence model
